Candidate Homo sapiens genes, from OCR of the figure and alias matching: CLTC, SEC13, CLTA, CLTB

Caption: A schematic representation of selective pharmacological chaperoning of nAChRs in response to chronic nicotine. (A) Nicotine interconverts within milliseconds between the protonated membrane-impermeant form and the neutral membrane-permeant form. The latter enters cells and enters the ER (red arrow). Here, the charged form pharmacologically chaperones nAChRs so that increased numbers exit toward the Golgi via the COPII pathway, eventually resulting in receptor up-regulation at the PM. Thus, pharmacological chaperoning by nicotine is thought to underlie the process of nAChR up-regulation by chronic nicotine. (B) This study finds that nicotine-mediated up-regulation also depends on the COPI machinery involved in ER to Golgi and Golgi to ER transport of nAChRs. One possible explanation for the COPI dependence is that nicotine enters additional organelles and binds more extensively than previously thought within the early exocytic pathway, shown by the additional red arrows leading to both COPI and COPII vesicles, ERGIC, and cis-Golgi. See also the animation, “Nicotine Up-regulates nAChRs”: http://www.jgp.org/cgi/content/full/jgp.201311102/DC2.
Paper: Nicotine exploits a COPI-mediated process for chaperone-mediated up-regulation of its receptors. Brandon J. Henderson, et al. J Gen Physiol. 2014 Jan;143(1):51-66. PMC3874574, Figure 10
Pathway figure: A schematic representation of selective pharmacological chaperoning of nAChRs in response to chronic nicotine
